stm (ZFIN:ZDB-GENE-031112-4)
GO-CAM causal activity model. Organism: Danio rerio.

Annotated activities:
- stm acts causally upstream of or within otic placode formation [PMID 14551434]
- stm acts causally upstream of or within detection of gravity [PMID 14551434]